SOB reactions in Clostridium ljungdahlii DSM 13528
Subsystem of iHN637, a genome-scale metabolic model of Clostridium ljungdahlii DSM 13528. It holds 11 reactions and 5 genes.

1. Acetyl-CoA C-acetyltransferase (ACACT1r), EC 2.3.1.9
   2 Acetyl-CoA => Acetoacetyl-CoA + Coenzyme A  (cytosol) Closed in the default model.

2. 3-hydroxyacyl-CoA dehydrogenase (acetoacetyl-CoA) (HACD1), EC 1.1.1.35
   Acetoacetyl-CoA + H+ + Nicotinamide adenine dinucleotide - reduced => (S)-3-Hydroxybutanoyl-CoA + Nicotinamide adenine dinucleotide  (cytosol) Closed in the default model.

3. 3-hydroxyacyl-CoA dehydratase (3-hydroxybutanoyl-CoA) (ECOAH1), EC 4.2.1.150, 4.2.1.17, 4.2.1.55
   (S)-3-Hydroxybutanoyl-CoA => Crotonoyl-CoA + H2O  (cytosol) Closed in the default model.

4. Acyl-CoA dehydrogenase (butanoyl-CoA), ferredoxin coupled (ACOAD1z)
   Crotonoyl-CoA + Ferredoxin (oxidized form 4:2) + 2 Nicotinamide adenine dinucleotide - reduced => Butanoyl-CoA + Ferredoxin (reduced form 4:2) + 2 Nicotinamide adenine dinucleotide  (cytosol)
   Genes: CLJU_RS19410 and (CLJU_RS19400 and CLJU_RS19405) Closed in the default model.

5. Phosphate butyryltransferase (PBUTT), EC 2.3.1.19
   Butanoyl-CoA + Phosphate => Butanoyl phosphate + Coenzyme A  (cytosol) Closed in the default model.

6. Butyryl-coA reductase (NADH) (BTCOARx), EC 1.2.1.87, 1.2.1.57, 1.2.1.10
   Butanoyl-CoA + H+ + Nicotinamide adenine dinucleotide - reduced => Butanal + Coenzyme A + Nicotinamide adenine dinucleotide  (cytosol)
   Genes: CLJU_RS08100 or CLJU_RS08095 Closed in the default model.

7. Butanol transport by diffusion (BTOHt)
   Butanol [extracellular space] => Butanol [cytosol] Closed in the default model.

8. Alcohol dehydrogenase (butanol) (ALCD4), EC 1.1.1.-
   Butanol + Nicotinamide adenine dinucleotide => Butanal + H+ + Nicotinamide adenine dinucleotide - reduced  (cytosol)
   Genes: CLJU_RS08100 or CLJU_RS08095 Closed in the default model.

9. Butyrate transport (diffusion) (BUTt)
   Butyrate (n-C4:0) [extracellular space] => Butyrate (n-C4:0) [cytosol] Closed in the default model.

10. Butyrate kinase (BUTKr), EC 2.7.2.7
   ATP + Butyrate (n-C4:0) => ADP + Butanoyl phosphate  (cytosol) Closed in the default model.

11. Ethanol reversible transport (ETOHt)
   Ethanol [extracellular space] <=> Ethanol [cytosol]

Genes: CLJU_RS19410, CLJU_RS19400, CLJU_RS19405, CLJU_RS08100, CLJU_RS08095